RABEP1 (Homo sapiens): relations recorded in Comparative Toxicogenomics Database
Pathway Commons computed the links between genes from records about chemicals. Many just mean that two genes share a chemical or a treatment in the cited papers.

RABEP1 has its expression controlled by NOG [PMID 27188386].
RABEP1 has its state changed by ADIPOQ [PMID 19081562, 27156127]; AKR1C3 [PMID 19010312, 20036328, 27156127]; BMP15 [PMID 22366471, 27156127]; BMP2 [PMID 23313114, 27156127]; CGA [PMID 19501113, 20378682, 22451503, 27156127]; CGB3 [PMID 8263139, 18191855, 19368227, 20130263, 22429990, 22461451 and 2 more]; CGB5 [PMID 8263139, 18191855, 19368227, 20130263, 22429990, 22461451 and 2 more]; CGB8 [PMID 8263139, 18191855, 19368227, 20130263, 22429990, 22461451 and 2 more]; COMT [PMID 15288375, 27156127]; CYP19A1 [PMID 9435150, 16024248, 16030167, 16054388, 16569475, 21259292 and 4 more]; CYP1A1 [PMID 27156127, 31374317]; CYP2C19 [PMID 9714305, 27156127]; ESR1 [PMID 16061840, 27156127]; ESRRA [PMID 20351196, 27156127]; FGF8 [PMID 27156127]; FGF9 [PMID 22798350, 27156127]; FSHB [PMID 8263139, 17028438, 18535249, 19081562, 19501113, 22067323 and 12 more]; GDF9 [PMID 22366471, 27156127]; HSD17B1 [PMID 16054388, 18855374, 27156127]; HSD17B12 [PMID 16166196, 17280614, 17641292, 27156127]; HSD17B2 [PMID 16054388, 27156127]; HSD17B4 [PMID 16054388, 27156127]; HSD17B7 [PMID 16054388, 27156127]; IGF1 [PMID 17656051, 19081562, 21239528, 21315524, 22798350, 23152920 and 2 more]; IGF2 [PMID 24055520, 27156127].
RABEP1 has its state changed by LHB [PMID 8263139, 19394185, 23433069, 27156127]; NAMPT [PMID 23315983, 27156127]; OGA; PRL [PMID 2943108, 12650681, 27156127]; SULT1E1 [PMID 27156127]; TGFB1 [PMID 18635743, 27156127]; TNF [PMID 16030167, 27156127].
RABEP1 is affected by 17beta-estradiol [PMID 27156127]; 2-methylcholine [PMID 21179406]; FR900359 [PMID 37730182]; Resveratrol [PMID 23557933]; Zinc deficiency [PMID 18593933]; aflatoxin B1 [PMID 30157460]; aristolochic acid A [PMID 33212167]; atrazine [PMID 22378314]; benzo[a]pyrene [PMID 20064835, 30157460]; benzo[e]pyrene [PMID 30157460]; bisphenol A [PMID 31601247]; caffeine [PMID 35688186]; carbamazepine [PMID 25979313]; cisplatin [PMID 21858171]; coumarin [PMID 35688186]; cyclosporin A [PMID 20106945]; dicrotophos [PMID 28302478]; dorsomorphin [PMID 27188386]; enzyme inhibitor [PMID 23301498]; ethyl methanesulfonate [PMID 23649840]; geldanamycin [PMID 26705709]; ivermectin [PMID 32959892]; methapyrilene [PMID 30157460]; methotrexate [PMID 24449571]; piroxicam [PMID 21858171].
RABEP1 is affected by sunitinib [PMID 31533062]; temozolomide [PMID 31758290]; trichostatin A [PMID 26272509, 27188386]; valproic acid [PMID 23179753, 25979313, 29154799].
RABEP1 is in a complex with ESR1.